Pathway figure: Regulated cell death (RCD) in cancer: key pathways and targeted therapies
Paper: Regulated cell death (RCD) in cancer: key pathways and targeted therapies. Fu Peng, et al. Signal Transduct Target Ther. 2022;7:286. PMC9376115, F3
Candidate Homo sapiens genes, from OCR of the figure and alias matching: ATG101, ULK1, AMBRA1, ATG14, CTNNB1, PINK1, ATG3, ATG7
Candidate Mus musculus genes, from OCR of the figure and alias matching: ras, Atg101, Ulk1, Ambra1, Atg14, Ctnnb1, Pink1, Atg3, Atg7

Caption: Small-molecule compounds targeting autophagy-dependent cell death pathways in cancer. Autophagy is a complex process regulated by multiple signaling pathways. ULK1 complex is essential during the early-stage initiation of autophagy. ULK1 could be phosphorylated by mTOR or AMPK, which promotes the binding of Beclin-1 to vacuolar protein sorting 34 (VPS34) and ultimately participates in the regulation of autophagy. Autophagy-related signaling pathways, including the Ras/Raf/MEK/ERK pathway, PI3KC1/Akt/mTORC1 pathway, and NF-κB pathway, are significant to autophagy signal transduction and mediate the occurrence of autophagic cell death. p53 is a tumor suppressor protein. Nuclear p53 stimulates autophagy through translocation activation, and cytoplasmic p53 represses autophagy. FoxO regulates autophagy by transcriptional dependent mechanism. p62 is also a key regulator of autophagy that can directly bind to LC3 to promote the formation of autophagosomes
